Organism: Homo sapiens
Source: UniProt tissue, tissue

Members (11):
1. AKT2, ATP11A, CASQ1, DST, IRS4, ITGA6, ITGA7, KCNH1, PHB2, PIEZO1, ZNF609

Category: Myoblasts